A biochemical reaction

## Equation
ATP + 5-Fluorouridine monophosphate <=> ADP + 5-Fluorouridine diphosphate

## Compounds
  ATP (C00002, C10H16N5O13P3)
  ADP (C00008, C10H15N5O10P2)
  5-Fluorouridine monophosphate (C16634, C9H12FN2O9P)
  5-Fluorouridine diphosphate (C21748, C9H13FN2O12P2)

## Substrate-product pairs
  ATP / ADP (RC00002)
  5-Fluorouridine monophosphate / 5-Fluorouridine diphosphate (RC00002)

## Pathways
  Drug metabolism - other enzymes (map00983)

This reaction is ATP:5-fluorouridine-monophosphate phosphotransferase.
KEGG reaction R11891

## Enzymes
  UMP/CMP kinase (EC 2.7.4.14)

## Orthologs
  UMP-CMP kinase (CMPK1, UMPK, K13800): human CMPK1; budding yeast URA6; Arabidopsis AT3G60180, AT4G25280, PYR6
